Flahaut2013 - Genome-scale metabolic model of L.lactis (MG1363) (BioModels MODEL1310300000): Glutamate metabolism
Organism: Lactococcus lactis
1 reaction and 1 gene.

- L_Glutamate + H -> 4_Aminobutanoate + CO2 in the cytoplasm. glutamate decarboxylase (EC 4.1.1.15), encoded by llmg_1179.